Reaction: 5-methyldeoxycytidine 5'-phosphate + ATP = ADP + 5-methyldeoxycytidine diphosphate
Mass and charge balanced.
Compounds:
- 5-methyldeoxycytidine 5'-phosphate (MNXM2315; chebi:57886), C10H14N3O7P, charge -2, SMILES CC1=CN([C@H]2C[C@H](O)[C@@H](COP(=O)([O-])[O-])O2)C(=O)N=C1N
- ATP (MNXM3; chebi:30616), C10H12N5O13P3, charge -4, SMILES NC1=NC=NC2=C1N=CN2[C@@H]1O[C@H](COP(=O)([O-])OP(=O)([O-])OP(=O)([O-])[O-])[C@@H](O)[C@H]1O
- ADP (MNXM40333; chebi:456216), C10H12N5O10P2, charge -3, SMILES NC1=NC=NC2=C1N=CN2[C@@H]1O[C@H](COP(=O)([O-])OP(=O)([O-])[O-])[C@@H](O)[C@H]1O
- 5-methyldeoxycytidine diphosphate (MNXM4399; chebi:58541), C10H14N3O10P2, charge -3, SMILES CC1=CN([C@H]2C[C@H](O)[C@@H](COP(=O)([O-])OP(=O)([O-])[O-])O2)C(=O)N=C1N

The same reaction in each source database:
- KEGG: ATP + Deoxy-5-methylcytidylate <=> ADP + 5-Methyldeoxycytidine diphosphate
- MetaCyc: 2'-deoxy-5-methylcytidylate + ATP => 2'-deoxy-5-methylycytidine diphosphate + ADP
- Rhea: 5-methyldeoxycytidine 5'-phosphate + ATP = 5-methyldeoxycytidine diphosphate + ADP
- ModelSEED: ATP + H+ + Deoxy-5-methylcytidylate = ADP + 5-Methyldeoxycytidine diphosphate

Names: ATP:5-methyldeoxycytidine-5'-phosphate phosphotransferase; 5-methyldeoxycytidine-5'-phosphate kinase; R04235
EC numbers: 2.7.4.19 (5-methyldeoxycytidine-5'-phosphate kinase)
Source identifiers: KEGG R04235, MetaCyc 2.7.4.19-RXN, Rhea 11396, ModelSEED rxn02957
MetaNetX MNXR108750
